EC 3.5.1.88, peptide deformylase (SABIO-RK enzyme)
Other names: formyl-L-methionyl peptide amidohydrolase
Class: Hydrolases > Acting on carbon-nitrogen bonds, other than peptide bonds > In linear amides

Reactions measured:
- H2O + N-Formyl-L-methionine <-> L-Methionine + Formate
- H2O + Formyl-L-methionyl peptide <-> Formate + Methionyl peptide
- H2O + N-Formyl-Met-Leu-p-nitroanilide <-> Formate + Met-Leu-p-nitroanilide
- H2O + N-Formyl-Met-Thr-Ala <-> Formate + Met-Thr-Ala
- H2O + N-Formyl-Met-Leu <-> Formate + Met-Leu
- H2O + N-Acetyl-Met-Leu-p-nitroanilide <-> Acetate + Met-Leu-p-nitroanilide
- H2O + N-Trifluoroacetyl-Met-Leu-p-nitroanilide <-> Met-Leu-p-nitroanilide + Trifluoroacetate
- H2O + N-Formyl-Nle-Ala-Ser <-> Formate + Nle-Ala-Ser
- H2O + N-Formyl-Nva-Ala-Ser <-> Formate + Nva-Ala-Ser
- H2O + N-Formyl-Phe-Ala-Ser <-> Formate + Phe-Ala-Ser
- H2O + N-Formyl-Nle-Gly-NH2 <-> Formate + Nle-Gly-NH2
- H2O + N-Formyl-Nle-Arg-NH2 <-> Formate + Nle-Arg-NH2
- H2O + N-Formyl-Nle-Ser-NH2 <-> Formate + Nle-Ser-NH2
- H2O + N-Formyl-Nle-Asp-NH2 <-> Formate + Nle-Asp-NH2
- H2O + N-Formyl-Nle-Leu-NH2 <-> Formate + Nle-Leu-NH2
- H2O + N-Formyl-Met-Ser-Asn-Glu <-> Formate + Met-Ser-Asn-Glu
- H2O + N-Formyl-Met-Leu-Phe <-> Formate + Met-Leu-Phe
- H2O + N-Formyl-Met-Leu-Glu <-> Formate + Met-Leu-Glu
- H2O + N-Formyl-Met-Ala-OCH3 <-> Formate + Met-Ala-OCH3
- H2O + N-Formyl-Met-Ala-O- <-> Formate + Met-Ala-O-
- H2O + N-Formyl-Nle-NH(CH3) <-> Formate + Nle-NH(CH3)
- H2O + N-Formyl-Nle-NH2 <-> Formate + Nle-NH2
- H2O + N-Formyl-Nle-Ala-NH2 <-> Formate + Nle-Ala-NH2
- H2O + N-Formyl-Met-Ala-Ser <-> Formate + Met-Ala-Ser